comZ regulon
Bacillus subtilis 168, CoryneRegNet 7

Regulator gene: BSU_11310, putative late competence gene

Targets (1):
Operon starting at BSU_24730
  - comGA (BSU_24730), membrane associated ATPase of the pilin platform for DNA competence: experimental (DBTBS), PMID 10940045
